MNXR117493: sphingomyelin deacylase

Reaction: a beta-D-glucosyl-N-acylsphingosine + H2O = beta-D-glucosyl-(1<->1)-sphing-4-enine + a fatty acid
Not balanced or not checked.
EC numbers: 3.5.1.109 (sphingomyelin deacylase)

The same reaction in each source database:
- MetaCyc RXN-12340: a beta-D-glucosyl-N-acylsphingosine + H2O => 1-O-beta-D-glucosylsphingosine + a fatty acid
